# CD68
Type: protein
Organism: Homo sapiens
Identifier: P34810
Protein name: Macrosialin

Curated causal relations that act on it:
1. ELF1 (ETS-related transcription factor Elf-1) increases the expression of CD68 by transcriptional regulation (indirect).
  Evidence (PMID 12676954; Mus musculus, macrophage): Band shift experiments show that PU.1 associates with the -89 site whereas, Elf-1 preferentially binds the -106 Ets binding site and enhances CD68 activity in vitro.
2. IRF4 (Interferon regulatory factor 4) represses the expression of CD68 by transcriptional regulation (indirect).
  Evidence (PMID 12676954; Mus musculus, macrophage): However, our data show that PU.1/IRF-4 and IRF-8 heterocomplexes down-regulate CD68 promoter activity in macrophages and repression is dependent on the integrity of both the IRF and PU.1 half-sites of this composite element.
3. IRF8 (Interferon regulatory factor 8) represses the expression of CD68 by transcriptional regulation (indirect).
  Evidence (PMID 12676954; Mus musculus, macrophage): However, our data show that PU.1/IRF-4 and IRF-8 heterocomplexes down-regulate CD68 promoter activity in macrophages and repression is dependent on the integrity of both the IRF and PU.1 half-sites of this composite element.
4. SPI1 (Transcription factor PU.1) represses the expression of CD68 by transcriptional regulation (indirect).
  Evidence (PMID 12676954; Mus musculus, macrophage): However, our data show that PU.1/IRF-4 and IRF-8 heterocomplexes down-regulate CD68 promoter activity in macrophages and repression is dependent on the integrity of both the IRF and PU.1 half-sites of this composite element.